Kinase: Wnk1 (WNK lysine deficient protein kinase 1)
Species: Mus musculus
Database: PhosphoSitePlus kinase-substrate dataset
Notation: residue and position, then seven residues on each side, with modifiable residues in lower case

Substrates (3):
- Oxsr1 (oxidative-stress responsive 1): S325 VRRVPGssGRLHKtE (in vivo); T185 TRNKVRKtFVGtPCW in Pkinase (in vivo); S325 VRRVPGssGRLHKtE (in vivo, human kinase)
- Stk39 (serine/threonine kinase 39): T243 tRNKVRKtFVGtPCW in Pkinase (in vivo, human kinase)
- Syt2 (synaptotagmin II): T202 ETKVHRKtLNPAFNE in C2 (in vivo and in vitro, rat kinase); T386 VGSNATGtELRHWSD in C2 (in vitro, rat kinase)
